Exercise in Diabetic Nephropathy: Protective Effects and Molecular Mechanism
Exercise in Diabetic Nephropathy: Protective Effects and Molecular Mechanism. Ruo-Ying Li, et al. Int J Mol Sci. 2024 Apr;25(7):3605. PMC11012151, F2

Role of miR-181b in exercise-mediated alleviation of DN. In DN animal models, exercise activates the AMPK signaling pathway in the vascular endothelial cell of the kidney by enhancing renal vascular blood flow. Activation of AMPK promotes Pink1 expression, leading to mitochondrial autophagy and a reduction in oxidative stress. AMPK activation also increases the expression of miR-181b, which inhibits phosphatase and tension homolog (PTEN)-mediated conversion of PIP3 into PIP2, thereby enhancing AKT phosphorylation. It plays an anti-inflammatory and anti-apoptotic role by inhibiting BAD signaling pathway, the phosphorylation of P65, and the nuclear translocation of FOXOs. At the same time, it can promote mitophagy by activating Pink1 signaling pathway. Created with BioRender.com, accessed on 12 March 2024.

Candidate Homo sapiens genes, from OCR of the figure and alias matching: PTEN, BAD, PINK1
